RHEA:39023: an omega-methyl fatty acid + reduced [NADPH--hemoprotein reductase] + O2 = an omega-hydroxy fatty acid + oxidized [NADPH--hemoprotein reductase] + H2O + H(+)

Left side:
- an omega-methyl fatty acid [ω-methyl fatty acid anion]: CHEBI:76619; formula C2H3O2R, charge -1; SMILES C*C(=O)[O-]
- reduced [NADPH--hemoprotein reductase]: GENERIC:11964; reactive part FMNH2 (CHEBI:57618)
- O2 [dioxygen]: CHEBI:15379; formula O2, charge 0; SMILES O=O
Right side:
- an omega-hydroxy fatty acid [ω-hydroxy fatty acid anion]: CHEBI:76307; formula C2H3O3R, charge -1; SMILES O=C([O-])*CO
- oxidized [NADPH--hemoprotein reductase]: GENERIC:11965; reactive part FMN (CHEBI:58210)
- H2O [water]: CHEBI:15377; formula H2O, charge 0; SMILES O
- H(+) [hydron]: CHEBI:15378; formula H, charge 1; SMILES [H+]
Reaction SMILES (left to right): C*C(=O)[O-].CC1=C(C)C=C2C(=C1)NC1=C(NC(=O)NC1=O)N2C[C@H](O)[C@H](O)[C@H](O)COP(=O)([O-])[O-].O=O>>O=C([O-])*CO.CC1=C(C)C=C2C(=C1)/N=C1/C(=O)[N-]C(=O)N=C1N2C[C@H](O)[C@H](O)[C@H](O)COP(=O)([O-])[O-].[H]O[H].[H+]
Status: approved, chemically balanced.
Gene Ontology function: GO:0120250 fatty acid omega-hydroxylase activity
Specific form of: an organic molecule + reduced [NADPH--hemoprotein reductase] + O2 = an alcohol + oxidized [NADPH--hemoprotein reductase] + H2O + H(+) (RHEA:17149)
General form of 4 reaction(s):
- docosanoate + reduced [NADPH--hemoprotein reductase] + O2 = 22-hydroxydocosanoate + oxidized [NADPH--hemoprotein reductase] + H2O + H(+) (RHEA:40079)
- an omega-methyl-long-chain fatty acid + reduced [NADPH--hemoprotein reductase] + O2 = an omega-hydroxy-long-chain fatty acid + oxidized [NADPH--hemoprotein reductase] + H2O + H(+) (RHEA:56748)
- an omega-methyl-very-long-chain fatty acid + reduced [NADPH--hemoprotein reductase] + O2 = an omega-hydroxy-very-long-chain fatty acid + oxidized [NADPH--hemoprotein reductase] + H2O + H(+) (RHEA:67952)
- an omega-methyl-medium-chain fatty acid + reduced [NADPH--hemoprotein reductase] + O2 = an omega-hydroxy-medium-chain fatty acid + oxidized [NADPH--hemoprotein reductase] + H2O + H(+) (RHEA:75279)

Literature: PMID:18433732, PMID:19700560, PMID:24242247, PMID:8914854
